Pathway figure: Surviving apoptosis: life-death signaling in single cells
Paper: Surviving apoptosis: life-death signaling in single cells. Deborah A. Flusberg, et al. Trends Cell Biol. ;25(8):446-458. PMC4570028, F2

Caption: A, Death ligands activate opposing signals leading to apoptosis via a caspase pathway, or to alternative pathways via kinases and NF-κB. Alternative pathways include both survival and phenotypes such as inflammation, cell migration, and differentiation, and are mediated at least in part via transcription of target genes. B–C, Different ligands lead to sequential recruitment of distinct signaling complexes to receptor tails, with the primary complex promoting cell survival/inflammation in the case of TNF but apoptosis in the case of TRAIL/FasL. B, TNF leads to the formation of a primary signaling complex (complex I; bold blue arrow) that activates the NF-κB pathway, and induces cell death via the delayed formation of a secondary complex (complex II; dashed red arrow) that becomes active only when NF-κB signaling is inhibited. Apoptosis, in turn, negatively regulates the NF-κB pathway through cleavage of complex I proteins such as RIP1. When apoptosis is also inhibited, necroptosis may ensue through formation of an alternative secondary complex (IIb; not shown). C, TRAIL and Fas agonists primarily activate apoptotic DISCs (bold red arrow), but also activate NF-κB and kinase signaling through formation of secondary or alternative DISC structures (dashed blue arrow). In some cases NF-κB signaling in response to TRAIL/FasL is weak relative to apoptotic signaling, or becomes dominant only in cases when apoptotic signaling is dampened or blocked. Necroptosis may ensue when both apoptosis and survival signaling are inhibited in certain settings (not shown). D, Summary of factors affecting apoptotic vs. non-apoptotic DISC formation and signaling in response to TRAIL and FasL. Receptor clustering, which is controlled by ligand concentration, membrane vs. soluble ligand presentation, receptor localization in lipid rafts, and receptor post-translational modifications, reaches a threshold of activation that promotes pro-apoptotic DISC assembly, caspase-8 (C8) activation, and cell death (left). In contrast, sub-threshold receptor clustering leads to reduced formation of pro-apoptotic DISC structures and/or formation of anti-apoptotic DISCs (right). Stimulation strength and extent of receptor clustering can influence subsequent DISC structure and components, which are also regulated by the availability of different DISC factors. Some or all of these factors may impact signaling choices in different contexts and may vary with regards to TRAIL vs. FasL signaling. In some cases, cells may fail to die due to insufficient apoptotic signaling even in the absence of additional survival pathway activation.
